One subsystem of Imam2011_RhodobacterSphaeroides_MetabolicNetwork (BioModels MODEL1106220000), a genome-scale metabolic model of Cereibacter sphaeroides: 28 reactions and 8 genes.

reaction | equation | compartment | EC | gene rule | PMID
farnesyl-diphosphate synthase | Dimethylallyldiphosphate + Isopentenyldiphosphate → Diphosphate + Geranyldiphosphate | cytosol | - | RSP_0265 or RSP_1135 | -
farnesyl-diphosphate synthase | Geranyldiphosphate + Isopentenyldiphosphate → Diphosphate + trans,trans-Farnesyldiphosphate | cytosol | - | RSP_0265 or RSP_1135 | -
farnesyl-diphosphate synthase | trans,trans-Farnesyldiphosphate + Isopentenyldiphosphate + H → Diphosphate + Geranylgeranyldiphosphate | cytosol | - | RSP_0265 or RSP_1135 | -
phytoene synthase | 2 Geranylgeranyldiphosphate → Diphosphate + Prephytoenediphosphate + H | cytosol | - | RSP_0270 | -
phytoene synthase | Prephytoenediphosphate → Phytoene + Diphosphate + H | cytosol | - | RSP_0270 | -
phytoene dehydrogenase | Phytoene + NAD ⇌ Phytofluene + NADH + H | cytosol | - | RSP_0271 | -
phytoene dehydrogenase | Phytofluene + NAD ⇌ zeta-Carotene + NADH + H | cytosol | - | RSP_0271 | -
phytoene dehydrogenase | zeta-Carotene + NAD ⇌ Neurosporene + NADH + H | cytosol | - | RSP_0271 | -
hydroxyneurosporene synthase | Neurosporene + H2O ⇌ Hydroxyneurosporene | cytosol | - | RSP_0267 | -
methoxyneurosporene dehydrogenase (hydroxyneurosporene desaturase) | Hydroxyneurosporene + FAD ⇌ FADH2 + Demethylspheroidene | cytosol | - | RSP_0266 | -
hydroxyneurosporene-O-methyltransferase | Demethylspheroidene + S-Adenosyl-L-methionine ⇌ Spheroidene + S-Adenosyl-L-homocysteine | cytosol | - | RSP_0264 | -
hydroxyneurosporene-O-methyltransferase | Hydroxyneurosporene + S-Adenosyl-L-methionine ⇌ 3,4-Dihydrospheroidene + S-Adenosyl-L-homocysteine | cytosol | - | RSP_0264 | -
hydroxyneurosporene-O-methyltransferase | 3',4'-Dihydrorhodovibrin + S-Adenosyl-L-methionine ⇌ 3,4,3',4'-Tetrahydrospirilloxanthin + S-Adenosyl-L-homocysteine | cytosol | - | RSP_0264 | -
hydroxyneurosporene-O-methyltransferase | Hydroxyspirilloxanthin + S-Adenosyl-L-methionine ⇌ Spirilloxanthin + S-Adenosyl-L-homocysteine | cytosol | - | RSP_0264 | -
hydroxyneurosporene-O-methyltransferase | 3,4-Dehydrorhodopin + S-Adenosyl-L-methionine ⇌ Anhydrorhodovibrin + S-Adenosyl-L-homocysteine | cytosol | - | RSP_0264 | -
hydroxyneurosporene-O-methyltransferase | Rhodopin + S-Adenosyl-L-methionine ⇌ 3,4-Dihydroanhydrorhodovibrin + S-Adenosyl-L-homocysteine | cytosol | - | RSP_0264 | -
hydroxyneurosporene synthase | 3,4-Dihydroanhydrorhodovibrin + H2O ⇌ 3',4'-Dihydrorhodovibrin | cytosol | - | RSP_0267 | -
hydroxyneurosporene synthase | Anhydrorhodovibrin + H2O ⇌ Rhodovibrin | cytosol | - | RSP_0267 | -
methoxyneurosporene dehydrogenase (hydroxyneurosporene desaturase) | Rhodovibrin + FAD ⇌ Hydroxyspirilloxanthin + FADH2 | cytosol | - | RSP_0266 | -
spheroidene monooxygenase | Spirilloxanthin + 2 Reducedferredoxin + 2 Oxygen + 4 H ⇌ 2-Ketospirilloxanthin + 2 Oxidizedferredoxin + 3 H2O | cytosol | - | RSP_0272 | -
spheroidene monooxygenase | 2-Ketospirilloxanthin + 2 Reducedferredoxin + 2 Oxygen + 4 H ⇌ 2,2'-Diketospirilloxanthin + 2 Oxidizedferredoxin + 3 H2O | cytosol | - | RSP_0272 | -
hydroxyneurosporene synthase | Spheroidene + H2O ⇌ Hydroxyspheroidene | cytosol | - | RSP_0267 | -
spheroidene monooxygenase | Hydroxyspheroidene + 2 Reducedferredoxin + 2 Oxygen + 4 H → Hydroxyspheroidenone + 2 Oxidizedferredoxin + 3 H2O | cytosol | - | RSP_0272 | -
hydroxyneurosporene synthase | Spheroidenone + H2O ⇌ Hydroxyspheroidenone | cytosol | - | RSP_0267 | -
spheroidene monooxygenase | Spheroidene + 2 Reducedferredoxin + 2 Oxygen + 4 H → Spheroidenone + 2 Oxidizedferredoxin + 3 H2O | cytosol | - | RSP_0272 | -
phytoene dehydrogenase | Neurosporene + NAD ⇌ Lycopene + NADH + H | cytosol | - | RSP_0271 | -
hydroxyneurosporene synthase | Lycopene + H2O ⇌ Rhodopin | cytosol | - | RSP_0267 | -
methoxyneurosporene dehydrogenase (hydroxyneurosporene desaturase) | Rhodopin + FAD ⇌ 3,4-Dehydrorhodopin + FADH2 | cytosol | - | RSP_0266 | -

Subsystem: Carotenoid biosynthesis